MNXR175667: phosphoprotein phosphatase (phosphotyrosine)

Reaction: H(+) + Protein-Tyrosines + phosphate = O(4)-phospho-L-tyrosine residue + H2O
Mass and charge balanced.
Compounds:
- H(+) (MNXM1; mnx:PROTON), H, charge 1, SMILES [H+]
- Protein-Tyrosines (MNXM680876; seedM:cpd27957), C9H10NO2*2, charge 1, SMILES [*][NH2+][C@@H](CC1=CC=C(O)C=C1)C([*])=O
- phosphate (MNXM9; chebi:43474), HO4P, charge -2, SMILES [H]OP(=O)([O-])[O-]
- O(4)-phospho-L-tyrosine residue (MNXM728694; chebi:61972), C9H10NO5P*2, charge 0, SMILES [*]N[C@@H](CC1=CC=C(OP(=O)(O)O)C=C1)C([*])=O
- H2O (WATER; mnx:WATER), H2O, charge 0, SMILES [H]O[H]
EC numbers: 3.1.3.48 (protein-tyrosine-phosphatase)

The same reaction in each source database:
- ModelSEED rxn20623 (phosphoprotein phosphatase (phosphotyrosine); PPT-phosphatase; PROTEIN-TYROSINE-PHOSPHATASE-RXN.c; PTP-phosphatase; PTPase; [phosphotyrosine]protein phosphatase; phosphotyrosine histone phosphatase; phosphotyrosine phosphatase; phosphotyrosine protein phosphatase; phosphotyrosylprotein phosphatase; protein phosphotyrosine phosphatase; protein-tyrosine-phosphatase; protein-tyrosine-phosphate phosphohydrolase; tyrosine O-phosphate phosphatase; tyrosylprotein phosphatase): H2O + Protein-tyrosine-phosphates = Phosphate + Protein-Tyrosines
- ModelSEED rxn28096 (PROTEIN-TYROSINE-PHOSPHATASE-RXN.d; PPT-phosphatase; PTP-phosphatase; PTPase; [phosphotyrosine]protein phosphatase; phosphoprotein phosphatase (phosphotyrosine); phosphotyrosine histone phosphatase; phosphotyrosine phosphatase; phosphotyrosine protein phosphatase; phosphotyrosylprotein phosphatase; protein phosphotyrosine phosphatase; protein-tyrosine-phosphatase; protein-tyrosine-phosphate phosphohydrolase; tyrosine O-phosphate phosphatase; tyrosylprotein phosphatase): H2O + Protein-tyrosine-phosphates = Phosphate + Protein-Tyrosines
- ModelSEED rxn28097 (PROTEIN-TYROSINE-PHOSPHATASE-RXN.n; PPT-phosphatase; PTP-phosphatase; PTPase; [phosphotyrosine]protein phosphatase; phosphoprotein phosphatase (phosphotyrosine); phosphotyrosine histone phosphatase; phosphotyrosine phosphatase; phosphotyrosine protein phosphatase; phosphotyrosylprotein phosphatase; protein phosphotyrosine phosphatase; protein-tyrosine-phosphatase; protein-tyrosine-phosphate phosphohydrolase; tyrosine O-phosphate phosphatase; tyrosylprotein phosphatase): H2O + Protein-tyrosine-phosphates = Phosphate + Protein-Tyrosines
- ModelSEED rxn38272 (PROTEIN-TYROSINE-PHOSPHATASE-RXN.e; PPT-phosphatase; PTP-phosphatase; PTPase; [phosphotyrosine]protein phosphatase; phosphoprotein phosphatase (phosphotyrosine); phosphotyrosine histone phosphatase; phosphotyrosine phosphatase; phosphotyrosine protein phosphatase; phosphotyrosylprotein phosphatase; protein phosphotyrosine phosphatase; protein-tyrosine-phosphatase; protein-tyrosine-phosphate phosphohydrolase; tyrosine O-phosphate phosphatase; tyrosylprotein phosphatase): H2O + Protein-tyrosine-phosphates = Phosphate + Protein-Tyrosines
